AFDX 384
Neogale vison, Comparative Toxicogenomics Database, MeSH C065959

AFDX 384 binds to protein:
- CHRM2 (PMID 18295336)

Interactions in context:
- Mercuric Chloride inhibits the reaction [AFDX 384 binds to CHRM2 protein] (PMID 18295336)
- Methylmercury Compounds inhibits the reaction [AFDX 384 binds to CHRM2 protein] (PMID 18295336)
- Methylmercury Compounds promotes the reaction [AFDX 384 binds to CHRM2 protein] (PMID 18295336)
